# O7-antigen biosynthesis rhamnosyltransferase
KEGG ortholog K23198
Symbol: wbbB

Pathways:
  O-Antigen repeat unit biosynthesis (map00542)

Functional classification:
  KEGG Orthology (KO) > Brite Hierarchies > Protein families: metabolism > Lipopolysaccharide biosynthesis proteins
  Lipopolysaccharide biosynthesis proteins > O-antigen repeat unit

References:
  Marolda CL et al. Genetic organization of the O7-specific lipopolysaccharide biosynthesis cluster of Escherichia coli VW187 (O7:K1). Microbiology 145 ( Pt 9):2485-95 (1999) doi:10.1099/00221287-145-9-2485
